Prevention of BBB dysfunction by targeting Mrp isoforms at the BBB
Nrf2 signaling increases expression of ATP-binding cassette subfamily C mRNA transcripts at the blood–brain barrier following hypoxia-reoxygenation stress. Kathryn Ibbotson, et al. Fluids Barriers CNS. 2017;14:6. PMC5353788, F5

Prevention of BBB dysfunction by targeting Mrp isoforms at the BBB. Results from our present study demonstrate increased mRNA expression of Abcc1, Abcc2, and Abcc4 at the BBB following an H/R insult. Furthermore, H/R stress is known to suppress GSH levels and increase GSSG concentrations in the brain. We propose that changes in GSH/GSSG transport occur during H/R as a result of altered functional expression of at least one Mrp isoform. Since Nrf2, a ROS sensitive transcription factor, is known to regulate Mrps, we hypothesize that this pathway is a critical regulatory mechanism for Mrps at the BBB. Our present data show involvement of Nrf2 signalling in regulation of Abcc mRNA transcript expression in rat brain microvessels following H/R. Future studies are ongoing in our laboratory to determine the functional implications of this observation, particularly with respect to GSH transport and redox balance at the BBB. Mrp isoforms where BBB localization has not been confirmed are indicated by (question mark)
